Pathway figure: Biogenic synthesis of silver anchored ZnO nanorods as nano catalyst for organic transformation reactions and dye degradation
Paper: Biogenic synthesis of silver anchored ZnO nanorods as nano catalyst for organic transformation reactions and dye degradation. Omkar S. Karvekar, et al. Appl Nanosci. 2022;12(7):2207-2226. PMC9019544, F18

Caption: Mechanistic pathway of dye degradation
